A KEGG ortholog group

## Functional classification
- KEGG Orthology (KO) > Brite Hierarchies > Protein families: genetic information processing > Ubiquitin system
- Ubiquitin system > Ubiquitin ligases (E3) > Multi subunit type E3 > Cul3 complex > Adoptor and target recognizing subunit (BTB)

Name of this ortholog: kelch-like protein 31
KEGG ortholog K10467
Symbol: KLHL31

## Genes in model organisms
- Homo sapiens (human): KLHL31
- Mus musculus (house mouse): Klhl31
- Rattus norvegicus (rat): Klhl31
- Danio rerio (zebrafish): klhl31, klhl43

## References
- Yu W et al. A novel human BTB-kelch protein KLHL31, strongly expressed in muscle and heart, inhibits transcriptional activities of TRE and SRE. Mol Cells 26:443-53 (2008)
